NtrC regulon
Burkholderia mallei ATCC 23344, RegPrecise 3

Biological process: Nitrogen assimilation
Effector: Phosphorylated NtrB, signal histidine kinase
Regulator family: Fis
Regulator locus tag: BMA1740
Regulog: NtrC - Burkholderia
Regulator type: Transcription factor
Regulation mode: activator (repressor)
Size: 8 genes in 2 operons
Method: comparative genomics reconstruction; positions are relative to the first gene's start codon

Regulated operons:
Operon glnA-ISBma2-ntrB-ntrC
  Sites: CGCACTAAAGCGGTGCA at -312 (score 4.7); AGCACCAAATTAGTGTT at -283 (score 4.9)
  glnA (BMA1743): Glutamine synthetase type I (EC 6.3.1.2)
  ISBma2 (BMA1742): Transposase, IS4
  ntrB (BMA1741): Nitrogen regulation protein NR(II) (EC 2.7.3.-)
  ntrC (BMA1740): Nitrogen regulation protein NR(I), Fis family
Operon narK-nasD-nasE-nasBA
  Sites: CGCACGCACACAGTGCT at -294 (score 4); CGCACCAGATCAGTGCT at -273 (score 5.2)
  narK (BMAA1087): Nitrate/nitrite antiporter
  nasD (BMAA1086): Nitrite reductase, large subunit (EC 1.7.1.4)
  nasE (BMAA1085): Nitrite reductase, small subunit (EC 1.7.1.4)
  nasBA (BMAA1084): Assimilatory nitrate reductase, large and small subunits protein fusion (EC:1.7.99.4)
